Text mining of the figure suggests these Homo sapiens genes: TNFRSF1A, CHUK, NFKB1, TNFAIP3, IKBKB, TNF, NFKBIA, IKBKE

Caption: Two feedback-loop model of NF-κB regulatory pathway.
Paper: Single TNFα trimers mediating NF-κB activation: stochastic robustness of NF-κB signaling. Tomasz Lipniacki, et al. BMC Bioinformatics. 2007;8:376-376. PMC2222661, F1
Pathway figure: Two feedback-loop model of NFKB regulatory pathway
